Operon: mgtA
Organism: Escherichia coli K-12 MG1655
Source: RegulonDB 14.5
Location: 4467431-4470321, forward strand
Promoter sequences: the transcription start is the capital letter

Genes in order:
1. mgtL (b4702): leader peptide MgtL
2. mgtA (b4242): Mg2+ importing P-type ATPase

Transcription units:
- mgtL, mgtA, from promoter mgtAp2 (sigma70), start -151 from mgtL, sequence atctttgatggtcagccgattttgcatcctgttgtcctgtaacgtgttgtttaattatttGagcctaacgttacccgtgca. Unrated evidence, PMID 31540875.
- mgtL, mgtA, from promoter mgtAp1 (sigma70), start -68 from mgtL, sequence cagcaatgggtaaagtctggtttatcgttggtttagttgtcagcaggtattatatcgccaTagatgctacgaatattattg; activated by PhoP-phosphorylated. Unrated evidence, PMID 31540875, 21571995.
